iJO1366: Transport, Outer Membrane
Organism: Escherichia coli str. K-12 substr. MG1655
46 reactions and 24 genes.

1. 1,4-alpha-D-glucan transport via diffusion (extracellular to periplasm) irreversible (14GLUCANtexi), EC 2.4.1.161
   1,4-alpha-D-glucan [extracellular space] => 1,4-alpha-D-glucan [periplasm]
   Genes: lamB [b4036]

2. N-acetylneuraminate transport via diffusion (extracellular to periplasm) (ACNAMtex)
   N-Acetylneuraminate [extracellular space] <=> N-Acetylneuraminate [periplasm]
   Genes: nanC [b4311] or ompF [b0929] or ompC [b2215]

3. Adenosine transport via diffusion (extracellular to periplasm) (ADNtex)
   Adenosine [extracellular space] <=> Adenosine [periplasm]
   Genes: tsx [b0411]

4. Adenosylcobalimin transport via ton system (extermal) (ADOCBLtonex)
   Adenosylcobalamin [extracellular space] + H+ [periplasm] => Adenosylcobalamin [periplasm] + H+ [cytosol]
   Genes: btuB [b3966] and (tonB [b1252] and exbD [b3005] and exbB [b3006])

5. Cobinamide transport via ton system (extermal) (CBItonex)
   Cobinamide [extracellular space] + H+ [periplasm] => Cobinamide [periplasm] + H+ [cytosol]
   Genes: btuB [b3966] and (tonB [b1252] and exbD [b3005] and exbB [b3006])

6. Cob(1)alamin transport via ton system (extermal) (CBL1tonex)
   Cob(I)alamin [extracellular space] + H+ [periplasm] => Cob(I)alamin [periplasm] + H+ [cytosol]
   Genes: btuB [b3966] and (tonB [b1252] and exbD [b3005] and exbB [b3006])

7. Chloramphenicol transport via TolC system (CMtpp)
   Chloramphenicol [periplasm] + H+ [periplasm] => Chloramphenicol [extracellular space] + H+ [cytosol]
   Genes: (acrA [b0463] and acrB [b0462] and tolC [b3035]) or (acrA [b0463] and acrD [b2470] and tolC [b3035])

8. Coprogen transport via ton system (extracellular) (CPGNtonex)
   Coprogen [extracellular space] + H+ [periplasm] => Coprogen [periplasm] + H+ [cytosol]
   Genes: fhuE [b1102] and (tonB [b1252] and exbD [b3005] and exbB [b3006])

9. Deoxyadenosine transport via diffusion (extracellular to periplasm) (DADNtex)
   Deoxyadenosine [extracellular space] <=> Deoxyadenosine [periplasm]
   Genes: tsx [b0411]

10. Copper transport out via proton antiport (CUt3)
   Cu+ [cytosol] + H+ [extracellular space] => Cu+ [extracellular space] + H+ [cytosol]
   Genes: cusC [b0572] and cusF [b0573] and cusB [b0574] and cusA [b0575]

11. Aerobactin secretion (to extracellular) (ARBTNtex)
   Aerobactin minus Fe3 [periplasm] + H+ [periplasm] => Aerobactin minus Fe3 [extracellular space] + H+ [cytosol]

12. Aerobactin transport via ton system (extracellular) (ARBTNtonex)
   Aerobactin [extracellular space] + H+ [periplasm] => Aerobactin [periplasm] + H+ [cytosol]

13. Deoxycytidine transport via diffusion (extracellular to periplasm) (DCYTtex)
   Deoxycytidine [extracellular space] <=> Deoxycytidine [periplasm]
   Genes: tsx [b0411]

14. Fatty acid (dodecanoate) transport via facilitated irreversible diffusion (extracellular to periplasm) (DDCAtexi)
   Dodecanoate (n-C12:0) [extracellular space] => Dodecanoate (n-C12:0) [periplasm]
   Genes: fadL [b2344]

15. Doxorubicin transport via TolC system (DOXRBCNtpp)
   Doxorubicin [periplasm] + H+ [periplasm] => Doxorubicin [extracellular space] + H+ [cytosol]
   Genes: (acrA [b0463] and acrB [b0462] and tolC [b3035]) or (acrA [b0463] and acrD [b2470] and tolC [b3035])

16. Deoxyuridine transport via diffusion (extracellular to periplasm) (DURItex)
   Deoxyuridine [extracellular space] <=> Deoxyuridine [periplasm]
   Genes: tsx [b0411]

17. Fusidic acid transport via TolC system (FUSAtpp)
   Fusidic acid [periplasm] + H+ [periplasm] => Fusidic acid [extracellular space] + H+ [cytosol]
   Genes: (acrA [b0463] and acrB [b0462] and tolC [b3035]) or (acrA [b0463] and acrD [b2470] and tolC [b3035])

18. Ferric-dicitrate transport via ton system (extracellular) (FE3DCITtonex)
   Fe(III)dicitrate [extracellular space] + H+ [periplasm] => Fe(III)dicitrate [periplasm] + H+ [cytosol]
   Genes: fecA [b4291] and (tonB [b1252] and exbD [b3005] and exbB [b3006])

19. Ferric 2,3-dihydroxybenzoylserine transport via ton system (extracellular) (FE3DHBZStonex)
   Ferric 2,3-dihydroxybenzoylserine [extracellular space] + H+ [periplasm] => Ferric 2,3-dihydroxybenzoylserine [periplasm] + H+ [cytosol]
   Genes: (fiu [b0805] and (tonB [b1252] and exbD [b3005] and exbB [b3006])) or (cirA [b2155] and (tonB [b1252] and exbD [b3005] and exbB [b3006]))

20. Glucose transport via diffusion (extracellular to periplasm) (GLCtex_copy2)
   D-Glucose [extracellular space] => D-Glucose [periplasm]
   Genes: lamB [b4036]

21. Fe(III)hydroxamine transport via ton system (extracellular) (FE3HOXtonex)
   Fe(III)hydroxamate [extracellular space] + H+ [periplasm] => Fe(III)hydroxamate [periplasm] + H+ [cytosol]
   Genes: fhuA [b0150] and (tonB [b1252] and exbD [b3005] and exbB [b3006])

22. Guanine transport via diffusion (extracellular to periplasm) (GUAtex)
   Guanine [extracellular space] <=> Guanine [periplasm]
   Genes: tsx [b0411]

23. Hexadecanoate transport via facilitated irreversible diffusion (extracellular to periplasm) (HDCAtexi)
   Hexadecanoate (n-C16:0) [extracellular space] => Hexadecanoate (n-C16:0) [periplasm]
   Genes: fadL [b2344]

24. Hexadecenoate transport via facilitated irreversible diffusion (extracellular to periplasm) (HDCEAtexi)
   Hexadecenoate (n-C16:1) [extracellular space] => Hexadecenoate (n-C16:1) [periplasm]
   Genes: fadL [b2344]

25. Ferrichrome transport via ton system (extracellular) (FECRMtonex)
   Ferrichrome [extracellular space] + H+ [periplasm] => Ferrichrome [periplasm] + H+ [cytosol]
   Genes: fhuA [b0150] and (tonB [b1252] and exbD [b3005] and exbB [b3006])

26. Fe-enterobactin transport via ton system (extracellular) (FEENTERtonex)
   Fe-enterobactin [extracellular space] + H+ [periplasm] => Fe-enterobactin [periplasm] + H+ [cytosol]
   Genes: fepA [b0584] and (tonB [b1252] and exbD [b3005] and exbB [b3006])

27. Ferroxamine transport via ton system (extracellular) (FEOXAMtonex)
   Generic ferrioxamine-Fe-III [extracellular space] + H+ [periplasm] => Generic ferrioxamine-Fe-III [periplasm] + H+ [cytosol]
   Genes: fhuA [b0150] and (tonB [b1252] and exbD [b3005] and exbB [b3006])

28. Inosine transport via diffusion (extracellular to periplasm) (INStex)
   Inosine [extracellular space] <=> Inosine [periplasm]
   Genes: tsx [b0411]

29. Maltohexaose transport via diffusion (extracellular to periplasm) irreversible (MALTHXtexi)
   Maltohexaose [extracellular space] => Maltohexaose [periplasm]
   Genes: lamB [b4036]

30. MaltopentaoseMaltotriose transport via diffusion (extracellular to periplasm) irreversible (MALTPTtexi)
   Maltopentaose [extracellular space] => Maltopentaose [periplasm]
   Genes: lamB [b4036]

31. Maltotriose transport via diffusion (extracellular to periplasm) irreversible (MALTTRtexi)
   Maltotriose [extracellular space] => Maltotriose [periplasm]
   Genes: lamB [b4036]

32. MaltotetraoseMaltotriose transport via diffusion (extracellular to periplasm) irreversible (MALTTTRtexi)
   Maltotetraose [extracellular space] => Maltotetraose [periplasm]
   Genes: lamB [b4036]

33. MaltoseMaltotriose transport via diffusion (extracellular to periplasm) irreversible (MALTtexi)
   Maltose [extracellular space] => Maltose [periplasm]
   Genes: lamB [b4036]

34. Minocycline transport via TolC system (MINCYCtpp)
   H+ [periplasm] + Minocycline [periplasm] => H+ [cytosol] + Minocycline [extracellular space]
   Genes: (acrA [b0463] and acrB [b0462] and tolC [b3035]) or (acrA [b0463] and acrD [b2470] and tolC [b3035])

35. Myo-inositol phosphate transport via diffusion (extracellular to periplasm) (MINOHPtexi)
   Myo-Inositol hexakisphosphate [extracellular space] => Myo-Inositol hexakisphosphate [periplasm]

36. Octadecanoate transport via facilitated irreversible diffusion (extracellular to periplasm) (OCDCAtexi)
   Octadecanoate (n-C18:0) [extracellular space] => Octadecanoate (n-C18:0) [periplasm]
   Genes: fadL [b2344]

37. Octadecenoate (n-C18:1) transport via facilitated irreversible diffusion (extracellular to periplasm) (OCDCEAtexi)
   Octadecenoate (n-C18:1) [extracellular space] => Octadecenoate (n-C18:1) [periplasm]
   Genes: fadL [b2344]

38. Protoheme transport irreversible out via diffusion (periplasm to extracellular) (PHEMEtiex)
   Protoheme [periplasm] => Protoheme [extracellular space]

39. Tetradecanoate transport via facilitated irreversible diffusion (extracellular to periplasm) (TTDCAtexi)
   Tetradecanoate (n-C14:0) [extracellular space] => Tetradecanoate (n-C14:0) [periplasm]
   Genes: fadL [b2344]

40. Tetradecenoate transport via facilitated irreversible diffusion (extracellular to periplasm) (TTDCEAtexi)
   Tetradecenoate (n-C14:1) [extracellular space] => Tetradecenoate (n-C14:1) [periplasm]
   Genes: fadL [b2344]

41. Tetracycline transport via TolC system (TTRCYCtpp)
   H+ [periplasm] + Tetracycline [periplasm] => H+ [cytosol] + Tetracycline [extracellular space]
   Genes: (acrA [b0463] and acrB [b0462] and tolC [b3035]) or (acrA [b0463] and acrD [b2470] and tolC [b3035])

42. Uridine transport via diffusion (extracellular to periplasm) (URItex)
   Uridine [extracellular space] <=> Uridine [periplasm]
   Genes: tsx [b0411]

43. Novobiocin transport via diffusion (extracellular to periplasm) (NOVBCNtex)
   Novobiocin [extracellular space] <=> Novobiocin [periplasm]
   Genes: none (spontaneous)

44. Novobiocin transport via TolC system (NOVBCNtpp)
   H+ [periplasm] + Novobiocin [periplasm] => H+ [cytosol] + Novobiocin [extracellular space]
   Genes: (acrA [b0463] and acrB [b0462] and tolC [b3035]) or (acrA [b0463] and acrD [b2470] and tolC [b3035])

45. Rifampin transport via diffusion (extracellular to periplasm) (RFAMPtex)
   Rifampin [extracellular space] <=> Rifampin [periplasm]
   Genes: none (spontaneous)

46. Rifampin transport via TolC system (RFAMPtpp)
   H+ [periplasm] + Rifampin [periplasm] => H+ [cytosol] + Rifampin [extracellular space]
   Genes: (acrA [b0463] and acrB [b0462] and tolC [b3035]) or (acrA [b0463] and acrD [b2470] and tolC [b3035])